RHEA:54764: 5-carboxy-1-(5-O-phospho-beta-D-ribofuranosyl)pyridinium-3-carbonyl adenylate + [LarE protein]-L-cysteine = [LarE protein]-S-[5-carboxy-1-(5-O-phosphono-beta-D-ribofuranosyl)pyridinium-3-carbonyl]-L-cysteine + AMP + H(+)

Left side:
- 5-carboxy-1-(5-O-phospho-beta-D-ribofuranosyl)pyridinium-3-carbonyl adenylate [5-carboxy-1-(5-O-phosphono-β-D-ribofuranosyl)pyridinium-3-carbonyl adenylate(3−)]: CHEBI:137355; formula C22H23N6O17P2, charge -3; SMILES Nc1ncnc2c1ncn2[C@@H]1O[C@H](COP(=O)([O-])OC(=O)c2cc(C(=O)[O-])c[n+]([C@@H]3O[C@H](COP(=O)([O-])[O-])[C@@H](O)[C@H]3O)c2)[C@@H](O)[C@H]1O
- [LarE protein]-L-cysteine: GENERIC:13982; reactive part L-cysteine residue (CHEBI:29950)
Right side:
- [LarE protein]-S-[5-carboxy-1-(5-O-phosphono-beta-D-ribofuranosyl)pyridinium-3-carbonyl]-L-cysteine: GENERIC:13983; reactive part S-[5-carboxy-1-(5-O-phospho-beta-D-ribofuranosyl)pyridinium-3-carbonyl]-L-cysteine residue (CHEBI:137356)
- AMP [adenosine 5'-monophosphate(2−)]: CHEBI:456215; formula C10H12N5O7P, charge -2; SMILES Nc1ncnc2c1ncn2[C@@H]1O[C@H](COP(=O)([O-])[O-])[C@@H](O)[C@H]1O
- H(+) [hydron]: CHEBI:15378; formula H, charge 1; SMILES [H+]
Reaction SMILES (left to right): NC1=NC=NC2=C1/N=C\N2[C@@H]1O[C@H](COP(=O)([O-])OC(=O)C2=CC(C(=O)[O-])=C[N+]([C@@H]3O[C@H](COP(=O)([O-])[O-])[C@@H](O)[C@H]3O)=C2)[C@@H](O)[C@H]1O.*N[C@@H](CS)C(*)=O>>*N[C@@H](CSC(=O)C1=CC(C(=O)[O-])=C[N+]([C@@H]2O[C@H](COP(=O)([O-])[O-])[C@@H](O)[C@H]2O)=C1)C(*)=O.NC1=NC=NC2=C1N=CN2[C@@H]1O[C@H](COP(=O)([O-])[O-])[C@@H](O)[C@H]1O.[H+]
Status: approved, chemically balanced.
Cross-references: MetaCyc RXN-19044
Comment: RHEA:54764 part of RHEA:54788

Literature: PMID:27114550
